Caption: modified from []: Tryptophan is an essential amino acid and a precursor for the synthesis of serotonin. Alternatively, tryptophan can be metabolized in glial cells via the kynurenine pathway to create kynurenic acid (synthesized by kynurenine aminotransferase, KAT) or quinolinic acid (QUIN). These substances are endogenous modulators of NMDA glutamate receptors. A key enzyme of the kynurenine pathway, indoleamine 2,3-dioxygenase (IDO), and the enzyme that catalyses the production of 3-OH-kynurenine, kynurenine monoxygenase (KMO), are activated by proinflammatory cytokines, including interleukin-1 and -6 (IL-1, IL-6), tumor necrosis factor a (TNFa), or interferon g (IFNg). These enzymes are inhibited by anti-inflammatory cytokines, including IL-4. Serotonin is normally broken down into 5-hydroxyindoleacetic acid (5-HIAA), but the indole ring of serotonin can also be cleaved by IDO to form formyl-5-hydroxykynurenamine (f-5-KYM). Annotation: grey arrows: activation; dotted grey lines with bar at the end: inhibition; black font: potentially neurotoxic; purple font: neutral or not known; bright blue: potentially neuroprotective.
Paper: Severe depression is associated with increased microglial quinolinic acid in subregions of the anterior cingulate gyrus: Evidence for an immune-modulated glutamatergic neurotransmission?. Johann Steiner, et al. J Neuroinflammation. 2011;8:94-94. PMC3177898, Figure 1
Pathway figure: modified from []: Tryptophan is an essential amino acid and a precursor for the synthesis of serotonin
